PTPN12 (protein tyrosine phosphatase, non-receptor type 12)
Signalling relations curated in SPIKE. Organism: Homo sapiens.

- Upstream: PIN1 activates (+) PTPN12 [Zheng 2011, PMID 21876001]
- Upstream: ERK1/2 activates (+) PTPN12 by phosphorylation [Zheng 2011, PMID 21876001]
- Downstream: PTPN12 activates (+) PIN1 by physical interaction [Zheng 2011, PMID 21876001]
- Downstream: PTPN12 inhibits (-) PTK2 by dephosphorylation [Zheng 2011, PMID 21876001]
- Downstream: PTPN12 inhibits (-) WAS by dephosphorylation [Badour 2004, PMID 14707117]
- Downstream: PTPN12 inhibits (-) JAK2 by dephosphorylation [Horsch 2001, PMID 11731619]
- Interacts with: RBM19 (Y2H) [PMID 15231748]; PDK1 [PMID 19167335]; TNK2 [PMID 19167335]; ERBB2 [PMID 19167335]; SMAD5 (Y2H) [PMID 15231748]; PSTPIP1 [PMID 14707117]; BCAR1 [PMID 9285683]; TEX10 (Y2H) [PMID 15231748]; CDH2 [PMID 19167335]; WAS [PMID 14707117, 19167335]; IFT20 (Y2H) [PMID 15231748]; THAP2 (Y2H) [PMID 15231748]; UTRN (Y2H) [PMID 15231748]; CSH2 (Y2H) [PMID 15231748]; ZFP2 (Y2H) [PMID 15231748]; CGA (Y2H) [PMID 15231748]; JAK2 [PMID 11731619]; PSG11 (Y2H) [PMID 15231748]; CTNNB1 [PMID 19167335]; GRB2 [PMID 9135065]; TPM3 [PMID 19167335]; TGFB1I1 (IP) [PMID 16713569]; TEK [PMID 19167335]; STX16 (Y2H) [PMID 15231748]; TEC [PMID 19167335]
- Interacts with: GRIN2B [PMID 19167335]; BAG6 (IP) [PMID 15231748, 16713569]